Pathway figure: The secretion-based signaling between the Drosophila fat body and IPCs upon sensing the level of circulating amino acids
Paper: Modulation of the secretory pathway by amino-acid starvation. Wessel van Leeuwen, et al. J Cell Biol. 2018 Jul 2;217(7):2261-2271. PMC6028531, F3
Candidate Drosophila melanogaster genes, from OCR of the figure and alias matching: ca, Akt, InR, Tace, Erk7

Caption: The secretion-based signaling between the Drosophila fat body and IPCs upon sensing the level of circulating amino acids. Top: When amino acids are available, they are transported into the fat body cells by Slimfast, where they activate mTORC1 (see mTORC1 activation text box). The nutrient responsive coactivator PGC-1 stimulates stunted expression, giving rise to the SunA and SunB peptides that are secreted into the hemolymph. SunA and SunB subsequently bind to their receptor Methuselah on the plasma membrane of IPCs in the brain. The IPCs transcribe the Dilp genes, leading to the accumulation of Dilps 3, 2, and 5. Activation of Methuselah triggers intracellular calcium release, which stimulates Dilps secretion to the hemolymph. In turn, Dilps activate the InR in the fat body, which increases mTORC1 activity further via the insulin-Akt pathway (see mTORC1 activation text box). Bottom: Upon amino-acid starvation, mTORC1 activation is reduced, leading to a reduction of SunA and SunB. It is also possible that their secretion is inhibited through the increase of the ERK7 level. Decreased SunA and SunB secretion leads to a decreased stimulation of Methuselah, resulting in a reduced Dilp secretion from IPCs where they accumulate. ERK7 level in the IPCs is increased, possibly contributing to secretion inhibition. Reduced Dilp secretion during amino-acid starvation effectively reduces mTORC1 activation and overall growth.
